TMEM175 (Homo sapiens): relations recorded in Comparative Toxicogenomics Database

TMEM175 is affected by Copper [PMID 24690739]; acrylamide [PMID 32763439]; aflatoxin B1 [PMID 27153756, 30157460]; atrazine [PMID 22378314]; benzo[a]pyrene [PMID 21714911, 27901495, 30157460]; birabresib [PMID 35486664]; bisphenol A [PMID 29275510, 31601247, 33221593]; disulfiram [PMID 24690739]; doxorubicin [PMID 29803840]; paracetamol [PMID 22230336, 33387578]; sunitinib [PMID 31533062]; thapsigargin [PMID 22378314]; tunicamycin [PMID 22378314].